# BglR regulon

Organism: Alteromonas macleodii 'Deep ecotype'
Source: RegPrecise 3
Regulator type: Transcription factor
Regulation mode: repressor
Size: 5 genes in 2 operons
Method: comparative genomics reconstruction; positions are relative to the first gene's start codon

Regulated operons:
Operon glcP-bglA2
  Sites: TTATGTAAGCGCTTACAAAA at -96 (score 6.6); AGATGTAAGCGCTTTCAAAT at -64 (score 6.1)
  glcP (MADE_03795): Predicted glucose transporter in beta-glucoside utilization gene cluster
  bglA2 (MADE_03794): Periplasmic beta-glucosidase (EC 3.2.1.21)
Operon bglA1-bglR-bglT3
  Sites: ATTTGAAAGCGCTTACATCT at -162 (score 6.3); TTTTGTAAGCGCTTACATAA at -130 (score 6.6)
  bglA1 (MADE_03797): Cytoplasmic beta-glucosidase (EC 3.2.1.21)
  bglR (MADE_03798): Transcriptional regulator of beta-glucosides utilization, LacI family
  bglT3 (MADE_03799): Predicted beta-glucoside transporter, MFS family

Biological process: Beta-glucosides utilization
Effector: Beta-glucoside
Regulator family: LacI
Regulator locus tag: MADE_03798, MADE_04075
Regulog: BglR - Alteromonadales
